Curated chemical-gene interactions, Comparative Toxicogenomics Database
Organism: Felis catus

The compound results in decreased activity of protein:
- BCHE (PMID 4631366)

Compound: Paraoxon (MeSH D010261)
